Taurine Metabolism (PW000774)

Organism: Escherichia coli K-12 MG1655
Source: ECMDB

Proteins:
Alpha-ketoglutarate-dependent taurine dioxygenase (tauD, b0368, P37610); Taurine import ATP-binding protein TauB (tauB, b0366, Q47538); Taurine transport system permease protein tauC (tauC, b0367, Q47539); Taurine-binding periplasmic protein (tauA, b0365, Q47537)

Metabolites:
ADP; Adenosine triphosphate; Aminoacetaldehyde; Carbon dioxide; Hydrogen ion; Oxoglutaric acid; Oxygen; Phosphate; Succinic acid; Sulfite; Taurine; Water

Reactions of these enzymes among the pathway's metabolites:
1. Taurine + Adenosine triphosphate + Water => Taurine + Adenosine diphosphate + Phosphate + Hydrogen ion + ADP; enzyme: Taurine import ATP-binding protein TauB (tauB), Taurine transport system permease protein tauC (tauC), Taurine-binding periplasmic protein (tauA)
2. Taurine + Oxoglutaric acid + Oxygen => Sulfite + Succinic acid + Aminoacetaldehyde + Carbon dioxide; enzyme: Alpha-ketoglutarate-dependent taurine dioxygenase (tauD)